interleukin 17C (IL17C)
Organism: Homo sapiens

Receptors in cell-cell communication lists:
- IL17RC (Interleukin-17 receptor C): listed by Kirouac 2010